Iridoviridae probable DNA (cytosine-5)-methyltransferase
KEGG ortholog K26510
Symbol: FV3-083R
EC: 2.1.1.37

Functional classification:
- KEGG Orthology (KO) > Brite Hierarchies > Viral protein families > Viral proteins
- Enzymes > 2. Transferases > 2.1  Transferring one-carbon groups > 2.1.1  Methyltransferases > 2.1.1.37  DNA (cytosine-5-)-methyltransferase
- Viral proteins > dsDNA viruses > Iridoviridae

Cross-references:
- GO: 0003886

References:
- Kaur K et al. Identification and characterization of the frog virus 3 DNA methyltransferase gene. J Gen Virol 76 ( Pt 8):1937-43 (1995) PMID:7636474
